Reaction: S-adenosyl 3-(methylsulfanyl)propylamine (MNXM1103325) [side 1] = S-adenosyl 3-(methylsulfanyl)propylamine (MNXM1103325) [side 2]
Mass and charge balanced. Transport between compartments.

The same reaction in each source database:
- BiGG: S-Adenosylmethioninamine [extracellular] = S-Adenosylmethioninamine [cytosol]
- BiGG: S-Adenosylmethioninamine [chloroplast] = S-Adenosylmethioninamine [cytosol]
- BiGG: S-Adenosylmethioninamine [mitochondrion] = S-Adenosylmethioninamine [cytosol]
- BiGG: S-Adenosylmethioninamine [model boundary] = S-Adenosylmethioninamine [extracellular]
- ModelSEED: S-Adenosylmethioninamine [inside] = S-Adenosylmethioninamine [outside]
- VMH: S-Adenosylmethioninamine [cytosol] => S-Adenosylmethioninamine [extracellular]

Names: Assumed Passive Diffusion into Extracellular Space; S-Adenosylmethioninamine transport via diffusion, chloroplast; S-Adenosylmethioninamine transport via diffusion, mitochondria; Exchange of S-Adenosylmethioninamine; S-Adenosylmethioninamine transport via diffusion; TR_met1103_c_r; R_AMETAMth; R_AMETAMtm

Source identifiers: BiGG AMETAMte, BiGG AMETAMth, BiGG AMETAMtm, BiGG EX_ametam_e, ModelSEED rxn32317, ModelSEED rxn34356, ModelSEED rxn34489, VMH AMETAMte
MetaNetX MNXR190658
